Progress in preclinical studies of macrophage autophagy in the regulation of ALI/ARDS
Progress in preclinical studies of macrophage autophagy in the regulation of ALI/ARDS. Chang Liu, et al. Front Immunol. 2022;13:922702. PMC9433910, F3

Macrophage autophagy reduces lung injury. Macrophage autophagy can reduce acute lung injury by inhibiting NLRP3 activity and endoplamic reticulum stress (ERS), and several studies have demonstrated that activating macrophage autophagy by targeting MAPK signaling pathway and mTOR signaling pathway can reduce lung injury.

Possible Homo sapiens genes, matched automatically to the figure's text: MAPK8, MAPK1, MTOR, NLRP3
